Pathway figure: iBIG: An Integrative Network Tool for Supporting Human Disease Mechanism Studies
Paper: iBIG: An Integrative Network Tool for Supporting Human Disease Mechanism Studies. Jiya Sun, et al. Genomics Proteomics Bioinformatics. 2013 Jun;11(3):166-171. PMC4357780, F3
Text mining of the figure suggests these Homo sapiens genes: COMP, MAFK, CAT, IFNG

Caption: Network perturbation in common human diseases The most significantly perturbed functional modules in four disease classes are merged together to form a comprehensive network perturbed in common human diseases, including cancer, infectious diseases, neurologic diseases and metabolic diseases. “BP_MF” stands for biological process and molecular function in gene ontology (GO), while “CC” stands for cellular component in GO. “Pathway” stands for curated pathways in KEGG and NCI pathway databases.
